Reaction: NADH (MNXM10) + 2-oxoglutarate (MNXM1368744) + H(+) (MNXM1) + L-glutamine (MNXM37) = 2 L-glutamate (MNXM741173) + NAD(+) (MNXM8)
Mass and charge balanced.
Compounds:
- NADH (MNXM10; chebi:57945), C21H27N7O14P2, charge -2, SMILES NC(=O)C1=CN([C@@H]2O[C@H](COP(=O)([O-])OP(=O)([O-])OC[C@H]3O[C@@H](N4C=NC5=C4N=CN=C5N)[C@H](O)[C@@H]3O)[C@@H](O)[C@H]2O)C=CC1
- 2-oxoglutarate (MNXM1368744; chebi:16810), C5H4O5, charge -2, SMILES O=C([O-])CCC(=O)C(=O)[O-]
- H(+) (MNXM1; mnx:PROTON), H, charge 1, SMILES [H+]
- L-glutamine (MNXM37; chebi:58359), C5H10N2O3, charge 0, SMILES NC(=O)CC[C@H]([NH3+])C(=O)[O-]
- L-glutamate (MNXM741173; chebi:29985), C5H8NO4, charge -1, SMILES [NH3+][C@@H](CCC(=O)[O-])C(=O)[O-]
- NAD(+) (MNXM8; chebi:57540), C21H26N7O14P2, charge -1, SMILES NC(=O)C1=CC=C[N+]([C@@H]2O[C@H](COP(=O)([O-])OP(=O)([O-])OC[C@H]3O[C@@H](N4C=NC5=C4N=CN=C5N)[C@H](O)[C@@H]3O)[C@@H](O)[C@H]2O)=C1

The same reaction in each source database:
- BiGG: 2 L-Glutamate + Nicotinamide adenine dinucleotide = 2-Oxoglutarate + H+ + Nicotinamide adenine dinucleotide - reduced + L-Glutamine
- BiGG: 2 L-Glutamate + Nicotinamide adenine dinucleotide = 2-Oxoglutarate + L-Glutamine + H+ + Nicotinamide adenine dinucleotide - reduced
- KEGG: 2 L-Glutamate + NAD+ <=> L-Glutamine + 2-Oxoglutarate + NADH + H+
- MetaCyc: 2 L-glutamate + NAD+ <= L-glutamine + 2-oxoglutarate + NADH + H+
- Rhea: 2 L-glutamate + NAD(+) = L-glutamine + 2-oxoglutarate + NADH + H(+)
- SABIO-RK: NAD+ + 2 L-Glutamate = NADH + H+ + L-Glutamine + 2-Oxoglutarate
- ModelSEED: NAD + 2 L-Glutamate = NADH + 2-Oxoglutarate + L-Glutamine + H+
- VMH: h + Nicotinamide adenine dinucleotide - reduced + 2-Oxoglutarate + L-glutamine => Nicotinamide adenine dinucleotide + 2 L-glutamate

Names: Glutamate synthetase (NADH), mitochondria; Glutamate synthase (NADH); Glutamate synthase NADH2; L-glutamate:NAD+ oxidoreductase (transaminating); Glutamate synthase [NADH]; L-glutamate synthase (NADH); L-glutamate synthetase; NADH-dependent glutamate synthase; NADH-glutamate synthase; NADH: GOGAT; R00093; glutamate (reduced nicotinamide adenine dinucleotide) synthase; glutamate synthase (NADH); glutamate synthase (NADH2); GLUTAMATE-SYNTHASE-NADH-RXN.d
EC numbers: 1.4.1.14 (glutamate synthase (NADH))
Source identifiers: BiGG GLTS_m, BiGG GLUS, BiGG GLUSx, KEGG R00093, MetaCyc GLUTAMATE-SYNTHASE-NADH-RXN, Rhea 13753, SABIO-RK 675, ModelSEED rxn00069, ModelSEED rxn27888, VMH GLUSx
MetaNetX MNXR100289
